Protein: CRTC1 (CREB regulated transcription coactivator 1)
Species: Homo sapiens
Database: PhosphoSitePlus regulatory sites
Protein type: Transcription factor
UniProt: Q6UUV9-2

Modified sites with a known effect (5):
- S151 phosphorylation: TSWRRTNsDSALHQS | domain TORC_M | function: intracellular localization | note: Nuclear export | PMID 20010869
- S155 phosphorylation: PYGTMYLsPPADTSW | function: protein degradation | process: transcription, inhibited | PMID 29408765
- S167 phosphorylation: TSWRRTNsDSALHQS | domain TORC_M | process: transcription, inhibited | PMID 29408765
- S188 phosphorylation: PESFSSGsQDVHQKR | domain TORC_M | function: protein degradation | process: transcription, inhibited | PMID 29408765
- S346 phosphorylation: QQASPTLsPLSPITQ | function: protein degradation | process: transcription, inhibited | PMID 29408765
